Candidate Homo sapiens genes, from OCR of the figure and alias matching: NDUFA7, COX6B1, COX5A, SDHB, NDUFA8, NDUFA2, NDUFV3, NDUFS6, UQCRB, SLC25A5, RPS3, ENO1, IDH3A, CYC1, GSTP1
Candidate Mus musculus genes, from OCR of the figure and alias matching: Ndufa7, Cox6b1, Cox5a, Sdhb, Ndufa8, Ndufa2, Ndufv3, Ndufs6, Uqcrb, Slc25a5, Rps3, Sic, Cycl, Eno1, Idh3a, Cyc1, Gstp1

Caption: Protein-protein interactions in the DEPs of both sexes. (A) Pathway interaction in the top three modules of male and female DEPs. (B) Hub protein analysis of the top cluster
Paper: Differential Proteomic Analysis of DEN-induced Hepatocellular Carcinoma in Male and Female Balb/c Mice Reveals Novel Sex-Specific Markers. SALMMA SALAMAH SALIHAH, et al. Cancer Genomics Proteomics. 2025;22(6). PMC12577593, F5
Pathway figure: Protein-protein interactions in the DEPs of both sexes
